MNXR109930: R05900

Reaction: asperuloside = Geniposidic acid
Not balanced or not checked.
Compounds:
- asperuloside (MNXM10750; chebi:2881), C18H22O11, charge 0, SMILES CC(=O)OCC1=C[C@@H]2OC(=O)C3=CO[C@@H](O[C@@H]4O[C@H](CO)[C@@H](O)[C@H](O)[C@H]4O)[C@H]1[C@@H]32
- Geniposidic acid (MNXM739920; chebi:5301), C16H22O10, charge 0, SMILES O=C(O)C1=CO[C@@H](O[C@@H]2O[C@H](CO)[C@@H](O)[C@H](O)[C@H]2O)[C@@H]2C(CO)=CC[C@H]12

The same reaction in each source database:
- KEGG R05900: Geniposidic acid <=> Asperuloside
- ModelSEED rxn04129 (R05900): Geniposidic acid = Asperuloside
